MNXR130942: gamma-glutamyltransferase

Reaction: L-Glutamylglycylglycine + L-cysteinylglycine = glutathione + glycylglycine
Not balanced or not checked.
EC numbers: 2.3.2.2 (gamma-glutamyltransferase)

The same reaction in each source database:
- SABIO-RK 11949: Reduced glutathione + Glycylglycine = L-Cysteinylglycine + L-Glutamylglycylglycine
